Target: RPS6KC1
Organism: Homo sapiens
Identifier: Q96S38
Protein name: Inactive ribosomal protein S6 kinase delta-1

Regulation collected from pathway and interaction resources:
- MAPK1 (Mitogen-activated protein kinase 1) acts on RPS6KC1 [Kinexus; PMID 8846784]
- AR (Androgen receptor) regulates transcription of RPS6KC1 [HTRIdb; PMID 20610535]
- TRIM28 (Transcription intermediary factor 1-beta) regulates transcription of RPS6KC1 [PAZAR; PMID 17542650]

Intercellular roles and location: intracellular, receptor